Curated chemical-gene interactions, Comparative Toxicogenomics Database
Organism: Homo sapiens

Interactions in context:
- the compound analog binds to and results in increased activity of ESR1 protein (PMID 12954056)
- the compound analog binds to and results in increased activity of ESR2 protein (PMID 12954056)

Compound: salicylaldoxime (MeSH C005704)
